Organism: Blochmanniella pennsylvanica (strain BPEN)

Sub-pathway: glycine from L-serine
Step 1 of 1: Serine hydroxymethyltransferase, gene glyA (BPEN_556), UniProt Q492D5, EC 2.1.2.1
  (6R)-5,10-methylene-5,6,7,8-tetrahydrofolate + glycine + H2O = (6S)-5,6,7,8-tetrahydrofolate + L-serine [RHEA:15481]
  Cofactors: pyridoxal 5'-phosphate
  Location: Cytoplasm
  Function: Catalyzes the reversible interconversion of serine and glycine with tetrahydrofolate (THF) serving as the one-carbon carrier. This reaction serves as the major source of one-carbon groups required for the biosynthesis of purines, thymidylate, methionine, and other important biomolecules. Also exhibits THF-independent aldolase activity toward beta-hydroxyamino acids, producing glycine and aldehydes, via a retro-aldol mechanism.
  Evidence for the pathway: by sequence model

Pathway: glycine biosynthesis (amino-acid biosynthesis) in Blochmanniella pennsylvanica (strain BPEN).
